# sigma-E factor negative regulatory protein RseC
KEGG ortholog K03803
Symbol: rseC

Functional classification
- KEGG Orthology (KO) > Brite Hierarchies > Protein families: genetic information processing > Transcription machinery
- Transcription machinery > Prokaryotic type > Bacterial type > Other transcription-related factors > RNA polymerase-associated proteins

Genes in model organisms
- Escherichia coli K-12 MG1655: rseC
- Pseudomonas aeruginosa PAO1: mucC

Cross-references
- COG: COG3086

References
- Beck BJ et al. Evidence that rseC, a gene in the rpoE cluster, has a role in thiamine synthesis in Salmonella typhimurium. J Bacteriol 179:6504-8 (1997) PMID:9335303
